Reaction: (2Z,6E,10E)-geranylgeranyl diphosphate + diphosphate + 3 H(+) = farnesyl diphosphate + isopentenyl diphosphate
Mass and charge balanced.
Compounds:
- (2Z,6E,10E)-geranylgeranyl diphosphate (MNXM1102546; chebi:62639), C20H33O7P2, charge -3, SMILES CC(C)=CCC/C(C)=C/CC/C(C)=C/CC/C(C)=C\COP(=O)([O-])OP(=O)([O-])[O-]
- diphosphate (MNXM11; chebi:33019), HO7P2, charge -3, SMILES [H]OP(=O)([O-])OP(=O)([O-])[O-]
- H(+) (MNXM1; mnx:PROTON), H, charge 1, SMILES [H+]
- farnesyl diphosphate (MNXM1363834; chebi:50277), C15H28O7P2, charge 0, SMILES CC(C)=CCCC(C)=CCCC(C)=CCOP(=O)(O)OP(=O)(O)O
- isopentenyl diphosphate (MNXM83; chebi:128769), C5H9O7P2, charge -3, SMILES C=C(C)CCOP(=O)([O-])OP(=O)([O-])[O-]

The same reaction in each source database:
- BiGG: Diphosphate + Trans,trans,cis-Geranylgeranyl diphosphate = Farnesyl diphosphate + Isopentenyl diphosphate

Names: Trans,trans,cis-geranylgeranyl diphosphate synthase
EC numbers: 2.5.1.-
Source identifiers: BiGG FT
MetaNetX MNXR198628
